Curated chemical-gene interactions, Comparative Toxicogenomics Database
Organism: Bothrops asper

Effects on cell and tissue processes:
- the compound results in decreased phospholipase A2 activity (PMID 27571102)

Compound: varespladib (MeSH C117948)
